EC 6.3.3.1: phosphoribosylformylglycinamidine cyclo-ligase (part 2 of 2)

Reaction catalysed:
- 2-formamido-N(1)-(5-O-phospho-beta-D-ribosyl)acetamidine + ATP = 5-amino-1-(5-phospho-beta-D-ribosyl)imidazole + ADP + phosphate + H(+)
Other names: AIRS; AIR synthase; AIR synthetase; phosphoribosylaminoimidazole synthetase; phosphoribosyl-aminoimidazole synthetase
Class: Ligases (EC 6.-.-.-) > Forming carbon-nitrogen bonds (EC 6.3.-.-) > Cyclo-ligases (EC 6.3.3.-)
Rhea reactions: 2-formamido-N(1)-(5-O-phospho-beta-D-ribosyl)acetamidine + ATP = 5-amino-1-(5-phospho-beta-D-ribosyl)imidazole + ADP + phosphate + H(+) (RHEA:23032)
Cofactors recorded on its proteins: Mg(2+) (12), Mn(2+) (12)
Pathways recorded on its proteins:
- Purine metabolism; IMP biosynthesis via de novo pathway; 5-amino-1-(5-phospho-D-ribosyl)imidazole from N(2)-formyl-N(1)-(5-phospho-D-ribosyl)glycinamide (489)
- Purine metabolism; IMP biosynthesis via de novo pathway; N(1)-(5-phospho-D-ribosyl)glycinamide from 5-phospho-alpha-D-ribose 1-diphosphate (13)
- Purine metabolism; IMP biosynthesis via de novo pathway; N(2)-formyl-N(1)-(5-phospho-D-ribosyl)glycinamide from N(1)-(5-phospho-D-ribosyl)glycinamide (10-formyl THF route) (7)

- Methanococcus maripaludis (strain C6 / ATCC BAA-1332): purM (A9AA59)
- Methanococcus maripaludis (strain C7 / ATCC BAA-1331): purM (A6VGJ3)
- Methanococcus maripaludis (strain DSM 14266 / JCM 13030 / NBRC 101832 / S2 / LL): purM (Q6LXU3)
- Methanococcus vannielii (strain ATCC 35089 / DSM 1224 / JCM 13029 / OCM 148 / SB): purM (A6UPQ3)
- Methanopyrus kandleri (strain AV19 / DSM 6324 / JCM 9639 / NBRC 100938): purM (Q8TW12)
- Methanosarcina acetivorans (strain ATCC 35395 / DSM 2834 / JCM 12185 / C2A): purM (Q8TUD7)
- Methanosarcina barkeri (strain Fusaro / DSM 804): purM (Q46E56)
- Methanosarcina mazei (strain ATCC BAA-159 / DSM 3647 / Goe1 / Go1 / JCM 11833 / OCM 88) (Methanosarcina frisia): purM (Q8PX06)
- Methanothermobacter thermautotrophicus (strain ATCC 29096 / DSM 1053 / JCM 10044 / NBRC 100330 / Delta H) (Methanobacterium thermoautotrophicum): purM (O27272)
- Methylobacillus flagellatus (strain ATCC 51484 / DSM 6875 / VKM B-1610 / KT): purM (Q1H4W1)
- Methylobacterium nodulans (strain LMG 21967 / CNCM I-2342 / ORS 2060): purM (B8IP71)
- Methylobacterium sp. (strain 4-46): purM (B0UKC4)
- Methylocella silvestris (strain DSM 15510 / CIP 108128 / LMG 27833 / NCIMB 13906 / BL2): purM (B8EJY5)
- Methylococcus capsulatus (strain ATCC 33009 / NCIMB 11132 / Bath): purM (Q60BU2)
- Microcystis aeruginosa (strain NIES-843 / IAM M-2473): purM (B0JTF5)
- Moorella thermoacetica (strain ATCC 39073 / JCM 9320): purM (Q2RGU7)
- Mus musculus (Mouse): Gart (Q64737)
- Myxococcus xanthus (strain DK1622): purM (Q1D8V5)
- Neisseria gonorrhoeae (strain ATCC 700825 / FA 1090): purM (Q5F973)
- Neisseria meningitidis serogroup A / serotype 4A (strain DSM 15465 / Z2491): purM (Q9JUA2)
- Neisseria meningitidis serogroup B (strain ATCC BAA-335 / MC58): purM (Q9JZ80)
- Neisseria meningitidis serogroup C (strain 053442): purM (A9LZD2)
- Neisseria meningitidis serogroup C / serotype 2a (strain ATCC 700532 / DSM 15464 / FAM18): purM (A1KU60)
- Nitratidesulfovibrio vulgaris (strain DSM 19637 / Miyazaki F) (Desulfovibrio vulgaris): purM (B8DNV5)
- Nitrobacter hamburgensis (strain DSM 10229 / NCIMB 13809 / X14): purM (Q1QLI2)
- Nitrobacter winogradskyi (strain ATCC 25391 / DSM 10237 / CIP 104748 / NCIMB 11846 / Nb-255): purM (Q3SS83)
- Nitrosococcus oceani (strain ATCC 19707 / BCRC 17464 / JCM 30415 / NCIMB 11848 / C-107): purM (Q3JBW2)
- Nitrosomonas europaea (strain ATCC 19718 / CIP 103999 / KCTC 2705 / NBRC 14298): purM (Q82Y02)
- Nitrosomonas eutropha (strain DSM 101675 / C91 / Nm57): purM (Q0ADT8)
- Nitrosospira multiformis (strain ATCC 25196 / NCIMB 11849 / C 71): purM (Q2Y5R7)
- Novosphingobium aromaticivorans (strain ATCC 700278 / DSM 12444 / CCUG 56034 / CIP 105152 / NBRC 16084 / F199): purM (Q2G9X9)
- Oceanobacillus iheyensis (strain DSM 14371 / CIP 107618 / JCM 11309 / KCTC 3954 / HTE831): purM (Q8ES94)
- Oleidesulfovibrio alaskensis (strain ATCC BAA-1058 / DSM 17464 / G20) (Desulfovibrio alaskensis): purM (Q311C7)
- Paraburkholderia phymatum (strain DSM 17167 / CIP 108236 / LMG 21445 / STM815) (Burkholderia phymatum): purM (B2JGD2)
- Paraburkholderia phytofirmans (strain DSM 17436 / LMG 22146 / PsJN) (Burkholderia phytofirmans): purM (B2T067)
- Paraburkholderia xenovorans (strain LB400): purM (Q145C6)
- Parasynechococcus marenigrum (strain WH8102): purM (Q7U4N8)
- Parvibaculum lavamentivorans (strain DS-1 / DSM 13023 / NCIMB 13966): purM (A7HYF2)
- Pasteurella multocida (strain Pm70): purM (Q9CPL6)
- Pectobacterium atrosepticum (strain SCRI 1043 / ATCC BAA-672) (Erwinia carotovora subsp. atroseptica): purM (Q6D7S1)
- Pectobacterium carotovorum subsp. carotovorum (strain PC1): purM (C6DBR0)
- Photobacterium profundum (strain SS9): purM (Q6LN73)
- Photorhabdus laumondii subsp. laumondii (strain DSM 15139 / CIP 105565 / TT01) (Photorhabdus luminescens subsp. laumondii): purM (Q7N3F7)
- Pichia angusta (Yeast) (Hansenula polymorpha): PUR25 (G8EWC8)
- Picosynechococcus sp. (strain ATCC 27264 / PCC 7002 / PR-6) (Agmenellum quadruplicatum): purM (B1XNH7)
- Polaromonas sp. (strain JS666 / ATCC BAA-500): purM (Q126R8)
- Prochlorococcus marinus (strain AS9601): purM (A2BTH0)
- Prochlorococcus marinus (strain MIT 9211): purM (A9BCS9)
- Prochlorococcus marinus (strain MIT 9215): purM (A8G794)
- Prochlorococcus marinus (strain MIT 9301): purM (A3PF79)
- Prochlorococcus marinus (strain MIT 9303): purM (A2CBX4)
- Prochlorococcus marinus (strain MIT 9312): purM (Q318F3)
- Prochlorococcus marinus (strain MIT 9313): purM (Q7V581)
- Prochlorococcus marinus (strain NATL1A): purM (A2C535)
- Prochlorococcus marinus (strain NATL2A): purM (Q46IM4)
- Prochlorococcus marinus (strain SARG / CCMP1375 / SS120): purM (Q7V9S9)
- Prochlorococcus marinus subsp. pastoris (strain CCMP1986 / NIES-2087 / MED4): purM (Q7UZR7)
- Proteus mirabilis (strain HI4320): purM (B4EY89)
- Pseudoalteromonas atlantica (strain T6c / ATCC BAA-1087): purM (Q15SY3)
- Pseudoalteromonas translucida (strain TAC 125): purM (Q3IIQ2)
- Pseudomonas aeruginosa (strain ATCC 15692 / DSM 22644 / CIP 104116 / JCM 14847 / LMG 12228 / 1C / PRS 101 / PAO1): purM (Q9I513)
- Pseudomonas aeruginosa (strain LESB58): purM (B7UXY9)
- Pseudomonas aeruginosa (strain UCBPP-PA14): purM (Q02IA6)
- Pseudomonas entomophila (strain DSM 28517 / CCUG 61470 / CECT 7985 / L48): purM (Q1IDL2)
- Pseudomonas fluorescens (strain ATCC BAA-477 / NRRL B-23932 / Pf-5): purM (Q4K8A5)
- Pseudomonas fluorescens (strain Pf0-1): purM (Q3KFT0)
- Pseudomonas fluorescens (strain SBW25): purM (C3K102)
- Pseudomonas putida (strain ATCC 47054 / DSM 6125 / CFBP 8728 / NCIMB 11950 / KT2440): purM (Q88MA9)
- Pseudomonas putida (strain ATCC 700007 / DSM 6899 / JCM 31910 / BCRC 17059 / LMG 24140 / F1): purM (A5W7R7)
- Pseudomonas putida (strain GB-1): purM (B0KT52)
- Pseudomonas putida (strain W619): purM (B1J1M3)
- Pseudomonas savastanoi pv. phaseolicola (strain 1448A / Race 6) (Pseudomonas syringae pv. phaseolicola (strain 1448A / Race 6)): purM (Q48FI4)
- Pseudomonas syringae pv. syringae (strain B728a): purM (Q4ZQ51)
- Pseudomonas syringae pv. tomato (strain ATCC BAA-871 / DC3000): purM (Q885Y1)
- Pseudothermotoga lettingae (strain ATCC BAA-301 / DSM 14385 / NBRC 107922 / TMO) (Thermotoga lettingae): purM (A8F8I1)
- Psychrobacter arcticus (strain DSM 17307 / VKM B-2377 / 273-4): purM (Q4FR86)
- Psychrobacter cryohalolentis (strain ATCC BAA-1226 / DSM 17306 / VKM B-2378 / K5): purM (Q1Q9M0)
- Pyrococcus abyssi (strain GE5 / Orsay): purM (Q9UY56)
- Pyrococcus furiosus (strain ATCC 43587 / DSM 3638 / JCM 8422 / Vc1): purM (Q8U3M6)
- Pyrococcus horikoshii (strain ATCC 700860 / DSM 12428 / JCM 9974 / NBRC 100139 / OT-3): purM (O58054)
- Ralstonia nicotianae (strain ATCC BAA-1114 / GMI1000) (Ralstonia solanacearum): purM (Q8XW52)
- Rhizobium etli (strain ATCC 51251 / DSM 11541 / JCM 21823 / NBRC 15573 / CFN 42): purM (Q2KA45)
- Rhizobium etli (strain CIAT 652): purM (B3PV93)
- Rhizobium johnstonii (strain DSM 114642 / LMG 32736 / 3841) (Rhizobium leguminosarum bv. viciae): purM (Q1MIW9)
- Rhizobium leguminosarum: purM (Q9XAT2)
- Rhizobium leguminosarum bv. trifolii (strain WSM2304): purM (B5ZX12)
- Rhizobium meliloti (strain 1021) (Ensifer meliloti) (Sinorhizobium meliloti): purM (Q92QW2)
- Rhizobium rhizogenes (strain K84 / ATCC BAA-868) (Agrobacterium radiobacter): purM (B9JCV0)
- Rhodopirellula baltica (strain DSM 10527 / NCIMB 13988 / SH1): purM (Q7UI59)
- Rhodopseudomonas palustris (strain ATCC BAA-98 / CGA009): purM (Q6N5C8)
- Rhodopseudomonas palustris (strain BisB18): purM (Q215Q6)
- Rhodospirillum rubrum (strain ATCC 11170 / ATH 1.1.1 / DSM 467 / LMG 4362 / NCIMB 8255 / S1): purM (Q2RSC8)
- Rippkaea orientalis (strain PCC 8801 / RF-1) (Cyanothece sp. (strain PCC 8801)): purM (B7K0I0)
- Roseobacter denitrificans (strain ATCC 33942 / OCh 114) (Erythrobacter sp. (strain OCh 114)) (Roseobacter denitrificans): purM (Q167K4)
- Ruegeria pomeroyi (strain ATCC 700808 / DSM 15171 / DSS-3) (Silicibacter pomeroyi): purM (Q5LRF9)
- Ruegeria sp. (strain TM1040) (Silicibacter sp.): purM (Q1GGK7)
- Ruminiclostridium cellulolyticum (strain ATCC 35319 / DSM 5812 / JCM 6584 / H10) (Clostridium cellulolyticum): purM (B8I492)
- Saccharolobus solfataricus (strain ATCC 35092 / DSM 1617 / JCM 11322 / P2) (Sulfolobus solfataricus): purM (Q9UX29)
- Saccharomyces cerevisiae (strain ATCC 204508 / S288c) (Baker's yeast): ADE57 (P07244)
- Saccharophagus degradans (strain 2-40 / ATCC 43961 / DSM 17024): purM (Q21MC3)
- Salmonella choleraesuis (strain SC-B67): purM (Q57LL0)
- Salmonella dublin (strain CT_02021853): purM (B5FQJ2)
- Salmonella heidelberg (strain SL476): purM (B4TD75)
- Salmonella paratyphi A (strain AKU_12601): purM (B5BB05)
- Salmonella paratyphi A (strain ATCC 9150 / SARB42): purM (Q5PNJ8)
- Salmonella paratyphi C (strain RKS4594): purM (C0PYQ6)
- Salmonella schwarzengrund (strain CVM19633): purM (B4TR76)
- Salmonella typhi: purM (Q8Z4R2)
- Salmonella typhimurium (strain LT2 / SGSC1412 / ATCC 700720): purM (P74883)
- Schizosaccharomyces pombe (strain 972 / ATCC 24843) (Fission yeast): ade1 (P20772)
- Shewanella amazonensis (strain ATCC BAA-1098 / SB2B): purM (A1S7E6)
- Shewanella baltica (strain OS155 / ATCC BAA-1091): purM (A3D3D1)
- Shewanella baltica (strain OS185): purM (A6WM34)
- Shewanella baltica (strain OS195): purM (A9KY38)
- Shewanella baltica (strain OS223): purM (B8EAL4)
- Shewanella denitrificans (strain OS217 / ATCC BAA-1090 / DSM 15013): purM (Q12MF0)
- Shewanella frigidimarina (strain NCIMB 400): purM (Q084L1)
- Shewanella halifaxensis (strain HAW-EB4): purM (B0TPW7)
- Shewanella loihica (strain ATCC BAA-1088 / PV-4): purM (A3QD32)
- Shewanella oneidensis (strain ATCC 700550 / JCM 31522 / CIP 106686 / LMG 19005 / NCIMB 14063 / MR-1): purM (Q8EDI8)
- Shewanella pealeana (strain ATCC 700345 / ANG-SQ1): purM (A8H5R0)
- Shewanella piezotolerans (strain WP3 / JCM 13877): purM (B8CN80)
- Shewanella putrefaciens (strain CN-32 / ATCC BAA-453): purM (A4Y5T8)
- Shewanella sediminis (strain HAW-EB3): purM (A8FUD3)
- Shewanella sp. (strain ANA-3): purM (A0KYA3)
- Shewanella sp. (strain MR-4): purM (Q0HHL6)
- Shewanella sp. (strain MR-7): purM (Q0HTW8)
- Shewanella sp. (strain W3-18-1): purM (A1RKQ5)
- Shewanella woodyi (strain ATCC 51908 / MS32): purM (B1KIG9)
- Shigella boydii serotype 18 (strain CDC 3083-94 / BS512): purM (B2TXS4)
- Shigella boydii serotype 4 (strain Sb227): purM (Q31XZ3)
- Shigella dysenteriae serotype 1 (strain Sd197): purM (Q32D69)
- Shigella flexneri: purM (Q83QL4)
- Shigella flexneri serotype 5b (strain 8401): purM (Q0T221)
- Shigella sonnei (strain Ss046): purM (Q3YZ53)
- Shouchella clausii (strain KSM-K16) (Alkalihalobacillus clausii): purM (Q5WJ84)
- Sinorhizobium fredii (strain NBRC 101917 / NGR234): purM (C3M9F7)
- Sinorhizobium medicae (strain WSM419) (Ensifer medicae): purM (A6U7L8)
- Sodalis glossinidius (strain morsitans): purM (Q2NS68)
- Sorangium cellulosum (strain So ce56) (Polyangium cellulosum (strain So ce56)): purM (A9FYZ4)
- Sphingopyxis alaskensis (strain DSM 13593 / LMG 18877 / RB2256) (Sphingomonas alaskensis): purM (Q1GSA2)
- Staphylococcus aureus (strain COL): purM (Q5HH13)
- Staphylococcus aureus (strain JH1): purM (A6U0N9)
- Staphylococcus aureus (strain JH9): purM (A5IRV8)
- Staphylococcus aureus (strain MRSA252): purM (Q6GI13)
- Staphylococcus aureus (strain MSSA476): purM (Q6GAE2)
- Staphylococcus aureus (strain MW2): purM (Q8NX90)
- Staphylococcus aureus (strain Mu3 / ATCC 700698): purM (A7X0W4)
- Staphylococcus aureus (strain Mu50 / ATCC 700699): purM (P67721)
- Staphylococcus aureus (strain N315): purM (P99163)
- Staphylococcus aureus (strain NCTC 8325 / PS 47): purM (Q2FZI8)
- Staphylococcus aureus (strain Newman): purM (A6QFS9)
- Staphylococcus aureus (strain USA300 / TCH1516): purM (A8Z1L3)
- Staphylococcus aureus (strain USA300): purM (Q2FI07)
- Staphylococcus aureus (strain bovine RF122 / ET3-1): purM (Q2YX52)
- Staphylococcus carnosus (strain TM300): purM (B9DQ40)
- Staphylococcus epidermidis (strain ATCC 12228 / FDA PCI 1200): purM (Q8CT29)
- Staphylococcus epidermidis (strain ATCC 35984 / DSM 28319 / BCRC 17069 / CCUG 31568 / BM 3577 / RP62A): purM (Q5HQ99)
- Staphylococcus haemolyticus (strain JCSC1435): purM (Q4L580)
- Staphylococcus saprophyticus subsp. saprophyticus (strain ATCC 15305 / DSM 20229 / NCIMB 8711 / NCTC 7292 / S-41): purM (Q49WJ5)
- Stenotrophomonas maltophilia (strain K279a): purM (B2FRX8)
- Stenotrophomonas maltophilia (strain R551-3): purM (B4SN29)
- Streptococcus agalactiae serotype III (strain NEM316): purM (Q8E7W9)
- Streptococcus agalactiae serotype Ia (strain ATCC 27591 / A909 / CDC SS700): purM (Q3K400)
- Streptococcus agalactiae serotype V (strain ATCC BAA-611 / 2603 V/R): purM (Q8E2G1)
- Streptococcus gordonii (strain Challis / ATCC 35105 / BCRC 15272 / CH1 / DL1 / V288): purM (A8AU99)
- Streptococcus mutans serotype c (strain ATCC 700610 / UA159): purM (Q8DWL1)
- Streptococcus pneumoniae (strain 70585): purM (C1C9V1)
- Streptococcus pneumoniae (strain ATCC 700669 / Spain 23F-1): purM (B8ZJN0)
- Streptococcus pneumoniae (strain ATCC BAA-255 / R6): purM (Q8DRM4)
- Streptococcus pneumoniae (strain CGSP14): purM (B2IR37)
- Streptococcus pneumoniae (strain Hungary19A-6): purM (B1I7V5)
- Streptococcus pneumoniae (strain JJA): purM (C1CBM4)
- Streptococcus pneumoniae (strain P1031): purM (C1CHV9)
- Streptococcus pneumoniae (strain Taiwan19F-14): purM (C1CNS6)
- Streptococcus pneumoniae serotype 19F (strain G54): purM (B5E5J6)
- Streptococcus pneumoniae serotype 2 (strain D39 / NCTC 7466): purM (Q04N22)
- Streptococcus pneumoniae serotype 4 (strain ATCC BAA-334 / TIGR4): purM (Q97TA2)
- Streptococcus pyogenes serotype M1: purM (Q9A1Z0)
- Streptococcus pyogenes serotype M12 (strain MGAS2096): purM (Q1JE80)
- Streptococcus pyogenes serotype M12 (strain MGAS9429): purM (Q1JP36)
- Streptococcus pyogenes serotype M18 (strain MGAS8232): purM (Q8P312)
- Streptococcus pyogenes serotype M2 (strain MGAS10270): purM (Q1JJ82)
- Streptococcus pyogenes serotype M28 (strain MGAS6180): purM (Q48VX3)
- Streptococcus pyogenes serotype M3 (strain ATCC BAA-595 / MGAS315): purM (P0DD62)
- Streptococcus pyogenes serotype M3 (strain SSI-1): purM (P0DD63)
- Streptococcus pyogenes serotype M4 (strain MGAS10750): purM (Q1J936)
- Streptococcus pyogenes serotype M49 (strain NZ131): purM (B5XJ18)
- Streptococcus pyogenes serotype M5 (strain Manfredo): purM (A2RBZ5)
- Streptococcus pyogenes serotype M6 (strain ATCC BAA-946 / MGAS10394): purM (Q5XEF4)
- Streptococcus sanguinis (strain SK36): purM (A3CJZ4)
- Streptococcus suis: purM (Q9F1T6)
- Streptococcus thermophilus (strain ATCC BAA-250 / LMG 18311): purM (Q5M6J5)
- Streptococcus thermophilus (strain ATCC BAA-491 / LMD-9): purM (Q03MZ8)
- Streptococcus thermophilus (strain CNRZ 1066): purM (Q5M203)
- Streptococcus uberis (strain ATCC BAA-854 / 0140J): purM (B9DSR4)
- Streptomyces fradiae (Streptomyces roseoflavus): purM (P40178)
- Sulfurisphaera tokodaii (strain DSM 16993 / JCM 10545 / NBRC 100140 / 7) (Sulfolobus tokodaii): purM (Q970V2)
- Symbiobacterium thermophilum (strain DSM 24528 / JCM 14929 / IAM 14863 / T): purM (Q67KG0)
- Synechococcus elongatus (strain ATCC 33912 / PCC 7942 / FACHB-805) (Anacystis nidulans R2): purM (Q31PY7)
- Synechococcus sp. (strain ATCC 27144 / PCC 6301 / SAUG 1402/1) (Anacystis nidulans): purM (Q5N490)
- Synechococcus sp. (strain CC9311): purM (Q0ICW4)
- Synechococcus sp. (strain CC9605): purM (Q3AMJ2)
- Synechococcus sp. (strain CC9902): purM (Q3AUU9)
- Synechococcus sp. (strain JA-2-3B'a(2-13)) (Cyanobacteria bacterium Yellowstone B-Prime): purM (Q2JL07)
- Synechococcus sp. (strain JA-3-3Ab) (Cyanobacteria bacterium Yellowstone A-Prime): purM (Q2JQY9)
- Synechococcus sp. (strain RCC307): purM (A5GVR5)
- Synechococcus sp. (strain WH7803): purM (A5GIY3)
- Synechocystis sp. (strain ATCC 27184 / PCC 6803 / Kazusa): purM (Q55422)
- Syntrophomonas wolfei subsp. wolfei (strain DSM 2245B / Goettingen): purM (Q0AW29)
- Syntrophotalea carbinolica (strain DSM 2380 / NBRC 103641 / GraBd1) (Pelobacter carbinolicus): purM (Q3A515)
- Syntrophus aciditrophicus (strain SB): purM (Q2LTT5)
- Teredinibacter turnerae (strain ATCC 39867 / T7901): purM (C5BP01)
- Thermoanaerobacter pseudethanolicus (strain ATCC 33223 / 39E) (Clostridium thermohydrosulfuricum): purM (B0KBQ3)
- Thermoanaerobacter sp. (strain X514): purM (B0K3Q6)
- Thermococcus gammatolerans (strain DSM 15229 / JCM 11827 / EJ3): purM (C5A4H7)
- Thermococcus kodakarensis (strain ATCC BAA-918 / JCM 12380 / KOD1) (Pyrococcus kodakaraensis (strain KOD1)): purM (Q5JFN7)
- Thermodesulfovibrio yellowstonii (strain ATCC 51303 / DSM 11347 / YP87): purM (B5YKG0)
- Thermoplasma acidophilum (strain ATCC 25905 / DSM 1728 / JCM 9062 / NBRC 15155 / AMRC-C165): purM (Q9HLY3)
- Thermoplasma volcanium (strain ATCC 51530 / DSM 4299 / JCM 9571 / NBRC 15438 / GSS1): purM (Q97CD7)
- Thermosynechococcus vestitus (strain NIES-2133 / IAM M-273 / BP-1): purM (Q8DHY2)
- Tolumonas auensis (strain DSM 9187 / NBRC 110442 / TA 4): purM (C4LC65)
- Trichlorobacter lovleyi (strain ATCC BAA-1151 / DSM 17278 / SZ) (Geobacter lovleyi): purM (B3E3K3)
- Vibrio atlanticus (strain LGP32) (Vibrio splendidus (strain Mel32)): purM (B7VIN4)
- Vibrio campbellii (strain ATCC BAA-1116): purM (A7MY25)
- Vibrio cholerae serotype O1 (strain ATCC 39315 / El Tor Inaba N16961): purM (Q9KPY6)
- Vibrio cholerae serotype O1 (strain ATCC 39541 / Classical Ogawa 395 / O395): purM (A5F643)
- Vibrio cholerae serotype O1 (strain M66-2): purM (C3LPN0)
- Vibrio parahaemolyticus serotype O3:K6 (strain RIMD 2210633): purM (Q87MH0)
- Vibrio vulnificus (strain CMCP6): purM (Q8DBC2)
- Vibrio vulnificus (strain YJ016): purM (Q7MIK1)
- Vigna unguiculata (Cowpea): PUR5 (P52424)
- Xanthomonas campestris pv. campestris (strain 8004): purM (Q4UX30)
- Xanthomonas campestris pv. campestris (strain ATCC 33913 / DSM 3586 / NCPPB 528 / LMG 568 / P 25): purM (Q8P725)
- Xanthomonas campestris pv. campestris (strain B100): purM (B0RQI6)
- Xanthomonas citri pv. citri (strain 306): purM (Q8PID9)
- Xanthomonas euvesicatoria pv. vesicatoria (strain 85-10) (Xanthomonas campestris pv. vesicatoria): purM (Q3BQX8)
- Xanthomonas oryzae pv. oryzae (strain KACC10331 / KXO85): purM (Q5H3C0)
- Xanthomonas oryzae pv. oryzae (strain MAFF 311018): purM (Q2P674)
- Xanthomonas oryzae pv. oryzae (strain PXO99A): purM (B2SJY0)
- Xylella fastidiosa (strain 9a5c): purM (Q9PFS0)
- Xylella fastidiosa (strain Temecula1 / ATCC 700964): purM (Q87B94)
- Yarrowia lipolytica (strain CLIB 122 / E 150) (Yeast) (Candida lipolytica): ADE1 (Q99148)
- Yersinia enterocolitica serotype O:8 / biotype 1B (strain NCTC 13174 / 8081): purM (A1JKZ7)
- Yersinia pestis: purM (Q8ZCX8)
- Yersinia pestis (strain Pestoides F): purM (A4TMP3)
- Yersinia pestis bv. Antiqua (strain Angola): purM (A9QZW5)
- Yersinia pestis bv. Antiqua (strain Antiqua): purM (Q1C5P2)
- Yersinia pestis bv. Antiqua (strain Nepal516): purM (Q1CK40)
- Yersinia pseudotuberculosis serotype I (strain IP32953): purM (Q668E5)
- Yersinia pseudotuberculosis serotype IB (strain PB1/+): purM (B2K9K0)
- Yersinia pseudotuberculosis serotype O:1b (strain IP 31758): purM (A7FG37)
- Yersinia pseudotuberculosis serotype O:3 (strain YPIII): purM (B1JSF4)
